sema3fa (ZFIN:ZDB-GENE-050513-1)
Organism: Danio rerio
Type: Gene Ontology causal activity model

Annotated activities:
- sema3fa acts causally upstream of or within neural crest cell migration [genetic interaction: PMID 15882579]
- sema3fa has neuropilin binding [direct assay: PMID 31349972]